Data on one enzyme class from the literature (BRENDA) (part 2 of 3)
Reaction: a long-chain aldehyde + O2 + 2 NADPH + 2 H+ = an alkane + formate + H2O + 2 NADP+

Buer, B.C.; Paul, B.; Das, D.; Stuckey, J.A.; Marsh, E.N. Insights into substrate and metal binding from the crystal structure of cyanobacterial aldehyde deformylating oxygenase with substrate bound (2014), ACS Chem. Biol., 9, 2584-2593 .
Organisms: Prochlorococcus marinus, Prochlorococcus marinus MIT 9313
Reaction and mechanism: octadecanal + O2 + 2 NADPH + 2 H+ = heptadecane + formate + H2O + 2 NADP+ (the aldehyde proton is retained in formate and one of the oxygen atoms derives from molecular oxygen, whereas the proton in the product alkane derives from the solvent. Initial formation of a diferric intermediate in the cADO catalyzed reaction. Addition of a further electron to this complex is proposed to lead to its breakdown and scission of the C1-C2 bond. A radical mechanism for C1-C2 bond cleavage is supported by the observed ring-opening of cyclopropyl aldehydes and oxiranyl aldehydes designed to act as radical clocks during deformylation by cADO. Structure-function analysis) [Prochlorococcus marinus]
Natural substrates and products: a long-chain aldehyde + O2 + 2 NADPH + 2 H+ -> an alkane + formate + H2O + 2 NADP+ [Prochlorococcus marinus, Prochlorococcus marinus MIT 9313]
Substrates and products: NMR studies of substrate Binding to cADO [Prochlorococcus marinus, Prochlorococcus marinus MIT 9313]; n-octadecanal + O2 + 2 NADPH + 2 H+ -> heptadecane + formate + H2O + 2 NADP+ [Prochlorococcus marinus, Prochlorococcus marinus MIT 9313]; n-octanal + O2 + 2 NADPH + 2 H+ -> n-heptane + formate + H2O + 2 NADP+ (binding of 1-[13C]-octanal to enzyme cADO is monitored by 13C NMR) [Prochlorococcus marinus, Prochlorococcus marinus MIT 9313]
Cofactors: NADPH [Prochlorococcus marinus]
Metals and ions: Fe2+ (a nonheme di-iron enzyme) [Prochlorococcus marinus]
Inhibitors (-): substrate inhibition might occur with short aldehydes if a second substrate molecule is bound in the channel preventing product release [Prochlorococcus marinus]
kcat: low rates of turnover are measured for cADO [Prochlorococcus marinus]
Function: residue L194, at the center of the hydrophobic cavity, might serve as a gateway for substrate entry, but L194 does not play a kinetically significant role in limiting substrate access to the active site. Structure of metal-free cADO, overview [Prochlorococcus marinus]; physiological function (the nonheme diiron enzyme cyanobacterial aldehyde deformylating oxygenase, cADO, catalyzes the deformylation of aliphatic aldehydes to alkanes and formate) [Prochlorococcus marinus]
Variants: L194A (site-directed mutagenesis, the mutant has kinetic properties very similar to the wild-type enzyme) [Prochlorococcus marinus]
Crystal structure: purified recombinant wild-type and mutant L194A in complex with 11-(2-(2-ethoxyethoxy)ethoxy)undecanal, trans-2-nonylcyclopropane-1-carboxylic acid, or stearate, X-ray diffraction structure determination and analysis at 1.60-2.21 A resolution. It appears that the fatty acids are necessary for crystallization. Attempts to crystallize the enzyme in fully metalated form by including Fe2+ or Zn2+ ions in the crystallization buffer together with 11-(2-(2-ethoxyethoxy)ethoxy)undecanal are unsuccessful [Prochlorococcus marinus]

Park, A.K.; Kim, I.S.; Jeon, B.W.; Roh, S.J.; Ryu, M.Y.; Baek, H.R.; Jo, S.W.; Kim, Y.S.; Park, H.; Lee, J.H.; Yoon, H.S.; Kim, H.W. Crystal structures of aldehyde deformylating oxygenase from Limnothrix sp. KNUA012 and Oscillatoria sp. KNUA011 (2016), Biochem. Biophys. Res. Commun., 477, 395-400 .
Organisms: Limnothrix redekei, Limnothrix redekei KNUA012, Oscillatoria sp. KNUA011
Natural substrates and products: a long-chain aldehyde + O2 + 2 NADPH + 2 H+ -> an alkane + formate + H2O + 2 NADP+ [Limnothrix redekei, Oscillatoria sp. KNUA011, Limnothrix redekei KNUA012]
Substrates and products: substrate binding site analysis [Limnothrix redekei, Oscillatoria sp. KNUA011, Limnothrix redekei KNUA012]
Cofactors: NADPH [Limnothrix redekei, Oscillatoria sp. KNUA011]
Function: the enzyme structure consists of eight a-helices found in ferritin-like di-iron proteins. Residues Tyr21, Ile27, Val28, Phe67, Phe86, Phe87, Phe117, Ala118, Ala121, Tyr122, Try125, and Tyr184 contributing to substrate binding, and Glu32, Glu60, His63, Glu115, Glu144, and His147 participating in iron coordination. OsADO structure resembles ADO structures with active sites containing both metal co-factor and substrate, OsADO active site is fully occupied, helix 5 of OsADO with an iron bound in the active site is a long helix [Oscillatoria sp. KNUA011]; the enzyme structure consists of eight a-helices found in ferritin-like di-iron proteins. Residues Tyr21, Ile27, Val28, Phe67, Phe86, Phe87, Phe117, Ala118, Ala121, Tyr122, Try125, and Tyr184 contributing to substrate binding, and Glu32, Glu60, His63, Glu115, Glu144, and His147 participating in iron coordination. The LiADO structure resembles ADO structures with an empty active site, the LiADO active site is vacant of iron and substrates, helix 5 of LiADO, which lacks iron in the active site, presents two conformations (one long and two short helices), indicating that an equilibrium exists between the two states in solution [Limnothrix redekei]; physiological function (the cyanobacterial aldehyde deformylating oxygenase (cADO) is a key enzyme that catalyzes the unusual deformylation of aliphatic aldehydes for alkane biosynthesis) [Limnothrix redekei, Oscillatoria sp. KNUA011]
Subunits: secondary structure element analysis. OsADO structure resembles ADO structures with active sites containing both metal co-factor and substrate [Oscillatoria sp. KNUA011]; secondary structure element analysis. The LiADO structure resembles ADO structures with an empty active site [Limnothrix redekei]
pH optimum: 7.4 (assay at) [Limnothrix redekei, Oscillatoria sp. KNUA011]
Temperature optimum: 37 °C (assay at) [Limnothrix redekei, Oscillatoria sp. KNUA011]
Crystal structure: crystal structure determination and analysis [Limnothrix redekei, Oscillatoria sp. KNUA011]
Cloning: sequence comparisons [Limnothrix redekei, Oscillatoria sp. KNUA011]
Application: biofuel production (the cyanobacterial aldehyde deformylating oxygenase (cADO) is a key enzyme that catalyzes the unusual deformylation of aliphatic aldehydes for alkane biosynthesis and can be applied to the production of biofuel in vitro and in vivo) [Limnothrix redekei, Oscillatoria sp. KNUA011]

Waugh, M.W.; Marsh, E.N. Solvent isotope effects on alkane formation by cyanobacterial aldehyde deformylating oxygenase and their mechanistic implications (2014), Biochemistry, 53, 5537-5543 .
Organisms: Prochlorococcus marinus, Prochlorococcus marinus MIT9313
Reaction and mechanism: octadecanal + O2 + 2 NADPH + 2 H+ = heptadecane + formate + H2O + 2 NADP+ (proposed mechanism for deformylation of aldehydes by cADO, overview. The rate of alkane formation is the same in D2O or H2O, implying that proton transfer is not a kinetically significant step. When the ratio of protium to deuterium in the product alkane is measured as a function of the mole fraction of D2O, a D2OSIEobs of 2.19 is observed. The SIE is invariant with the mole fraction of D2O, indicating the involvement of a single protic site in the reaction. An iron-bound water molecule is the proton donor to the alkane in the reaction) [Prochlorococcus marinus]
Natural substrates and products: a long-chain aldehyde + O2 + 2 NADPH + 2 H+ -> an alkane + formate + H2O + 2 NADP+ [Prochlorococcus marinus, Prochlorococcus marinus MIT9313]
Substrates and products: enzyme assay in anaerobic conditions, quantification of hydrocarbon products by GC-MS [Prochlorococcus marinus, Prochlorococcus marinus MIT9313]; n-octadecanal + O2 + 2 NADPH + 2 H+ -> heptadecane + formate + H2O + 2 NADP+ [Prochlorococcus marinus, Prochlorococcus marinus MIT9313]
Cofactors: NADPH [Prochlorococcus marinus]
Metals and ions: Fe2+ (essential, di-iron center) [Prochlorococcus marinus]
KM: the rate of alkane formation is the same in D2O or H2O, implying that proton transfer is not a kinetically significant step. When the ratio of protium to deuterium in the product alkane is measured as a function of the mole fraction of D2O, a D2OSIEobs of 2.19 is observed. The SIE is invariant with the mole fraction of D2O, indicating the involvement of a single protic site in the reaction. An iron-bound water molecule is the proton donor to the alkane in the reaction [Prochlorococcus marinus]
Function: solvent isotope effects on alkane formation by cyanobacterial aldehyde deformylating oxygenase and their mechanistic implications, overview [Prochlorococcus marinus]
pH optimum: 6.8 [Prochlorococcus marinus]
Temperature optimum: 37 °C (assay at) [Prochlorococcus marinus]
Organic solvents: solvent isotope effects on alkane formation by the enzyme have mechanistic implications [Prochlorococcus marinus]
Cloning: gene PMT_1231, recombinant expression in Escherichia coli [Prochlorococcus marinus]
Purification: recombinant enzyme from Escherichia coli [Prochlorococcus marinus]

Warui, D.M.; Pandelia, M.E.; Rajakovich, L.J.; Krebs, C.; Bollinger, J.M.; Booker, S.J. Efficient delivery of long-chain fatty aldehydes from the Nostoc punctiforme acyl-acyl carrier protein reductase to its cognate aldehyde-deformylating oxygenase (2015), Biochemistry, 54, 1006-1015 .
Organisms: Nostoc punctiforme, Nostoc punctiforme ATCC 29133 / PCC 73102
Natural substrates and products: a long-chain aldehyde + O2 + 2 NADPH + 2 H+ -> an alkane + formate + H2O + 2 NADP+ [Nostoc punctiforme, Nostoc punctiforme ATCC 29133 / PCC 73102]
Cofactors: NADPH [Nostoc punctiforme]
Function: metabolism (efficient delivery of long-chain fatty aldehydes from the Nostoc punctiforme acyl-acyl carrier protein reductase to its cognate aldehyde-deformylating oxygenase in a two-step pathway consisting of an acyl-acyl carrier protein (ACP) reductase (AAR) and an aldehyde-deformylating oxygenase (ADO) allowing various cyanobacteria to convert long-chain fatty acids into hydrocarbons. When the aldehyde substrate is supplied to ADO by AAR, efficient in vitro turnover is observed in the absence of solubilizing agents, even with insoluble substrates like octadec(a/e)nal, overview. AAR and ADO form a tight isolable complex with a Kd of 0.003 mM. The interaction between AAR and ADO facilitates either direct transfer of the aldehyde product of AAR to ADO or formation of the aldehyde product in a microenvironment allowing for its efficient uptake by ADO) [Nostoc punctiforme]; physiological function (aldehyde-deformylating oxygenase (ADO) is an important enzyme involved in the biosynthetic pathway of fatty alk(a/e)nes in cyanobacteria. ADO transforms the fatty aldehyde to a Cn-1 hydrocarbon and C1-derived formate) [Nostoc punctiforme]

Bao, L.; Li, J.J.; Jia, C.; Li, M.; Lu, X. Structure-oriented substrate specificity engineering of aldehyde-deformylating oxygenase towards aldehydes carbon chain length (2016), Biotechnol. Biofuels, 9, 185 .
Organisms: Synechococcus elongatus PCC 7942 = FACHB-805, Synechococcus elongatus PCC 7942 = FACHB-805 R2
Natural substrates and products: a long-chain aldehyde + O2 + 2 NADPH + 2 H+ -> an alkane + formate + H2O + 2 NADP+ [Synechococcus elongatus PCC 7942 = FACHB-805, Synechococcus elongatus PCC 7942 = FACHB-805 R2]
Substrates and products: substrate specificity of recombinant wild-type and mutant enzymes, overview. The wild-type prefers long-chain substrates, but some mutants show also higher activity with short-chain substrates. Analysis of preferred substrates in the presence of the competition substrates for wild-type and mutants enzymes [Synechococcus elongatus PCC 7942 = FACHB-805, Synechococcus elongatus PCC 7942 = FACHB-805 R2]; n-butanal + O2 + 2 NADPH + 2 H+ -> n-propane + formate + H2O + 2 NADP+ [Synechococcus elongatus PCC 7942 = FACHB-805, Synechococcus elongatus PCC 7942 = FACHB-805 R2]; n-decanal + O2 + 2 NADPH + 2 H+ -> n-nonane + formate + H2O + 2 NADP+ [Synechococcus elongatus PCC 7942 = FACHB-805, Synechococcus elongatus PCC 7942 = FACHB-805 R2]; n-dodecanal + O2 + 2 NADPH + 2 H+ -> undecane + formate + H2O + 2 NADP+ (mutants show increased activity with n-dodecanal compared to wild-type: V184F 4.4fold, F87Y 2.5fold, I27F 2.1fold and V28Y 2.0fold. Yields of n-undecane of wild-type and some cADO mutants against n-dodecanal in the presence of the competition substrates, overview) [Synechococcus elongatus PCC 7942 = FACHB-805, Synechococcus elongatus PCC 7942 = FACHB-805 R2]; n-heptanal + O2 + 2 NADPH + 2 H+ -> n-hexane + formate + H2O + 2 NADP+ [Synechococcus elongatus PCC 7942 = FACHB-805]; n-hexanal + O2 + 2 NADPH + 2 H+ -> n-pentane + formate + H2O + 2 NADP+ (mutants A121F, C70F, M193Y, and L198F show 2.7, 2.5, 1.7 and 1.4fold increase in kcatapp against n-hexanal, respectively, compared to wild-type enzyme) [Synechococcus elongatus PCC 7942 = FACHB-805]; n-nonanal + O2 + 2 NADPH + 2 H+ -> n-octane + formate + H2O + 2 NADP+ (mutant M193Y and L198F exhibit a 1.7 and 2.0fold increase in kcat, respectively, compared to wild-type, while kcat value of I24Y is much lower than that of the wild-type, and those of C70F and A121F are about half of that of wild-type) [Synechococcus elongatus PCC 7942 = FACHB-805]; n-octanal + O2 + 2 NADPH + 2 H+ -> n-heptane + formate + H2O + 2 NADP+ (mutant M193Y show 3.2fold improved activity, and mutants A121F and L198F exhibit comparable activity to wild-type, while mutants I24Y and C70F display much lower activity compared to wild-type) [Synechococcus elongatus PCC 7942 = FACHB-805]
Cofactors: NADPH [Synechococcus elongatus PCC 7942 = FACHB-805]
KM: 0.069 mM for n-nonanal (pH 7.2, 37°C, recombinant wild-type enzyme) [Synechococcus elongatus PCC 7942 = FACHB-805]; 0.14 mM for n-nonanal (pH 7.2, 37°C, recombinant mutant A121F) [Synechococcus elongatus PCC 7942 = FACHB-805]; 0.18 mM for n-octanal (pH 7.2, 37°C, recombinant wild-type enzyme and mutant A121F) [Synechococcus elongatus PCC 7942 = FACHB-805]; 0.56 mM for n-Heptanal (pH 7.2, 37°C, recombinant mutant A121F) [Synechococcus elongatus PCC 7942 = FACHB-805]; 0.59 mM for n-Heptanal (pH 7.2, 37°C, recombinant wild-type enzyme) [Synechococcus elongatus PCC 7942 = FACHB-805]; 0.93 mM for n-hexanal (pH 7.2, 37°C, recombinant wild-type enzyme) [Synechococcus elongatus PCC 7942 = FACHB-805]; 0.96 mM for n-hexanal (pH 7.2, 37°C, recombinant mutant A121F) [Synechococcus elongatus PCC 7942 = FACHB-805]
kcat: 0.01 s-1 for n-nonanal (pH 7.2, 37°C, recombinant wild-type enzyme) [Synechococcus elongatus PCC 7942 = FACHB-805]; 0.013 s-1 for n-nonanal (pH 7.2, 37°C, recombinant mutant A121F) [Synechococcus elongatus PCC 7942 = FACHB-805]; 0.013 s-1 for n-Heptanal (pH 7.2, 37°C, recombinant wild-type enzyme) [Synechococcus elongatus PCC 7942 = FACHB-805]; 0.016 s-1 for n-octanal (pH 7.2, 37°C, recombinant mutant A121F) [Synechococcus elongatus PCC 7942 = FACHB-805]; 0.023 s-1 for n-octanal (pH 7.2, 37°C, recombinant wild-type enzyme) [Synechococcus elongatus PCC 7942 = FACHB-805]; 0.025 s-1 for n-Heptanal (pH 7.2, 37°C, recombinant mutant A121F) [Synechococcus elongatus PCC 7942 = FACHB-805]; 0.03 s-1 for n-hexanal (pH 7.2, 37°C, recombinant wild-type enzyme) [Synechococcus elongatus PCC 7942 = FACHB-805]; 0.115 s-1 for n-hexanal (pH 7.2, 37°C, recombinant mutant A121F) [Synechococcus elongatus PCC 7942 = FACHB-805]
kcat/KM: 0.022 mM-1 s-1 for n-Heptanal (pH 7.2, 37°C, recombinant wild-type enzyme) [Synechococcus elongatus PCC 7942 = FACHB-805]; 0.032 mM-1 s-1 for n-hexanal (pH 7.2, 37°C, recombinant wild-type enzyme) [Synechococcus elongatus PCC 7942 = FACHB-805]; 0.045 mM-1 s-1 for n-Heptanal (pH 7.2, 37°C, recombinant mutant A121F) [Synechococcus elongatus PCC 7942 = FACHB-805]; 0.09 mM-1 s-1 for n-octanal (pH 7.2, 37°C, recombinant mutant A121F) [Synechococcus elongatus PCC 7942 = FACHB-805]; 0.09 mM-1 s-1 for n-nonanal (pH 7.2, 37°C, recombinant mutant A121F) [Synechococcus elongatus PCC 7942 = FACHB-805]; 0.12 mM-1 s-1 for n-hexanal (pH 7.2, 37°C, recombinant mutant A121F) [Synechococcus elongatus PCC 7942 = FACHB-805]; 0.13 mM-1 s-1 for n-octanal (pH 7.2, 37°C, recombinant wild-type enzyme) [Synechococcus elongatus PCC 7942 = FACHB-805]; 0.15 mM-1 s-1 for n-nonanal (pH 7.2, 37°C, recombinant wild-type enzyme) [Synechococcus elongatus PCC 7942 = FACHB-805]
Function: malfunction (the substrate preferences of some enzyme mutants towards different chain-length substrates are enhanced, e.g. I24Y for n-heptanal, I27F for n-decanal and n-dodecanal, V28F for n-dodecanal, F87Y for n-decanal, C70F for n-hexanal, A118F for n-butanal, A121F for C4,6,7 aldehydes, V184F for n-dodecanal and n-decanal, M193Y for C6-10 aldehydes and L198F for C7-10 aldehydes) [Synechococcus elongatus PCC 7942 = FACHB-805]; physiological function (aldehyde-deformylating oxygenase (ADO) is an important enzyme involved in the biosynthetic pathway of fatty alk(a/e)nes in cyanobacteria) [Synechococcus elongatus PCC 7942 = FACHB-805]
Variants: A118F (site-directed mutagenesis, the mutant shows increased activity with n-butanal compared to the wild-type enzyme. A118F does not show any obvious activity against C14,16,18 aldehydes, and only exhibits slight activity towards n-dodecanal and n-decanal for long-chain substrates) [Synechococcus elongatus PCC 7942 = FACHB-805]; A121F (site-directed mutagenesis, the mutant shows increased activity with C4,6,7 aldehydes compared to the wild-type enzyme) [Synechococcus elongatus PCC 7942 = FACHB-805]; C70F (site-directed mutagenesis, the mutant shows increased activity with n-hexanal compared to the wild-type enzyme) [Synechococcus elongatus PCC 7942 = FACHB-805]; F87Y (site-directed mutagenesis, the mutant shows increased activity with n-decanal compared to the wild-type enzyme) [Synechococcus elongatus PCC 7942 = FACHB-805]; G31F (site-directed mutagenesis) [Synechococcus elongatus PCC 7942 = FACHB-805]; I24Y (site-directed mutagenesis, the mutant shows increased activity with n-heptanal compared to the wild-type enzyme) [Synechococcus elongatus PCC 7942 = FACHB-805]; I27F (site-directed mutagenesis, the mutant shows increased activity with n-decanal and n-dodecanal compared to the wild-type enzyme) [Synechococcus elongatus PCC 7942 = FACHB-805]; L198F (site-directed mutagenesis, the mutant shows increased activity with C7-10 aldehydescompared to the wild-type enzyme) [Synechococcus elongatus PCC 7942 = FACHB-805]; M193Y (site-directed mutagenesis, the mutant shows increased activity with C6-10 aldehydes compared to the wild-type enzyme) [Synechococcus elongatus PCC 7942 = FACHB-805]; structure-guided protein engineering to alter substrate specificity of aldehyde-deformylating oxygenase towards aldehydes carbon chain length. The impact of the engineered cADO mutants on the change of the hydrocarbon profile is demonstrated by co-expressing acyl-ACP thioesterase BTE, fadD and V184F in Escherichia coli, showing that n-undecane is the main fatty alkane [Synechococcus elongatus PCC 7942 = FACHB-805]; V184F (site-directed mutagenesis, the mutant shows increased activity with n-dodecanal and n-decanal compared to the wild-type enzyme) [Synechococcus elongatus PCC 7942 = FACHB-805]; V28F (site-directed mutagenesis, the mutant shows increased activity with n-dodecanal compared to the wild-type enzyme) [Synechococcus elongatus PCC 7942 = FACHB-805]; Y21R (site-directed mutagenesis) [Synechococcus elongatus PCC 7942 = FACHB-805]
pH optimum: 7.2 (assay at) [Synechococcus elongatus PCC 7942 = FACHB-805]
Temperature optimum: 37 °C (assay at) [Synechococcus elongatus PCC 7942 = FACHB-805]
Cloning: gene Synpcc7942_1593, recombinant expression of wild-type and mutant enzymes in Escherichia coli strain BL21(DE3), subcloning in Escherichia coli strain DH5alpha [Synechococcus elongatus PCC 7942 = FACHB-805]
Purification: recombinant wild-type and mutant enzymes from Escherichia coli strain Bl21(DE3) [Synechococcus elongatus PCC 7942 = FACHB-805]

Zhang, L.; Liang, Y.; Wu, W.; Tan, X.; Lu, X. Microbial synthesis of propane by engineering valine pathway and aldehyde-deformylating oxygenase (2016), Biotechnol. Biofuels, 9, 80 .
Organisms: Prochlorococcus marinus, Prochlorococcus marinus MIT 9313
Natural substrates and products: a long-chain aldehyde + O2 + 2 NADPH + 2 H+ -> an alkane + formate + H2O + 2 NADP+ [Prochlorococcus marinus, Prochlorococcus marinus MIT 9313]
Substrates and products: isobutyraldehyde + O2 + 2 NADPH + 2 H+ -> propane + formate + H2O + 2 NADP+ (low activity with the wild-type enzyme, but increased activity with enzyme mutants I127G and I127G/A48G) [Prochlorococcus marinus, Prochlorococcus marinus MIT 9313]
Cofactors: NADPH [Prochlorococcus marinus]
Function: physiological function (enzyme ADO natively catalyzes the conversion of long-chain aldehydes into corresponding alkanes. To convert short-chain isobutyraldehyde into propane efficiently, the substrate specificity of ADO has to be modified for the utilization of the short-chain aldehydes) [Prochlorococcus marinus]
Variants: I127G (site-directed mutagenesis, increased activity compared to wild-type) [Prochlorococcus marinus]; I127G/A48G (site-directed mutagenesis, increased activity compared to wild-type) [Prochlorococcus marinus]; screening for Prochlorococcus marinus enzyme ADO mutants generated by engineering the active center to accommodate branched-chain isobutyraldehyde, identification of two ADO mutants, I127G and I127G/A48G, which exhibit higher catalytic activity for isobutyraldehyde and 3fold improved propane productivity compared to wild-type, propane biosynthesis generation [Prochlorococcus marinus]
Temperature optimum: 25 °C (assay at) [Prochlorococcus marinus]
Cloning: gene PMT1231, recombinant expression of wild-type and mutant enzymes in Escherichia coli strain BL21(DE3), subcloning in Escherichia coli strain BW25113(DE3) DELTA13 [Prochlorococcus marinus]

Wang, Q.; Bao, L.; Jia, C.; Li, M.; Li, J.J.; Lu, X. Identification of residues important for the activity of aldehyde-deformylating oxygenase through investigation into the structure-activity relationship (2017), BMC Biotechnol., 17, 31-39 .
Organisms: Synechococcus elongatus PCC 7942 = FACHB-805, Synechococcus elongatus PCC 7942 = FACHB-805 R2, Synechocystis sp. PCC 6803
Natural substrates and products: a long-chain aldehyde + O2 + 2 NADPH + 2 H+ -> an alkane + formate + H2O + 2 NADP+ [Synechocystis sp. PCC 6803, Synechococcus elongatus PCC 7942 = FACHB-805, Synechococcus elongatus PCC 7942 = FACHB-805 R2]
Substrates and products: cADO shows extreme low activity with kcat value below 1/min [Synechococcus elongatus PCC 7942 = FACHB-805, Synechococcus elongatus PCC 7942 = FACHB-805 R2]; n-heptanal + O2 + 2 NADPH + 2 H+ -> n-hexane + formate + H2O + 2 NADP+ [Synechocystis sp. PCC 6803, Synechococcus elongatus PCC 7942 = FACHB-805, Synechococcus elongatus PCC 7942 = FACHB-805 R2]; n-hexadecanal + O2 + 2 NADPH + 2 H+ -> pentadecane + formate + H2O + 2 NADP+ [Synechocystis sp. PCC 6803, Synechococcus elongatus PCC 7942 = FACHB-805, Synechococcus elongatus PCC 7942 = FACHB-805 R2]
Cofactors: NADPH [Synechococcus elongatus PCC 7942 = FACHB-805]
Metals and ions: Fe2+ (di-iron center) [Synechocystis sp. PCC 6803, Synechococcus elongatus PCC 7942 = FACHB-805]
KM: 0.2 mM for n-Heptanal (recombinant mutant F150Y, pH and temperature not specified in the publication) [Synechococcus elongatus PCC 7942 = FACHB-805]; 0.3 mM for n-Heptanal (recombinant wild-type enzyme, pH and temperature not specified in the publication) [Synechococcus elongatus PCC 7942 = FACHB-805]; 0.32 mM for n-Heptanal (recombinant mutant L148R, pH and temperature not specified in the publication) [Synechocystis sp. PCC 6803]; 0.33 mM for n-Heptanal (recombinant mutant Q49H/F150Y, pH and temperature not specified in the publication) [Synechococcus elongatus PCC 7942 = FACHB-805]; 0.34 mM for n-Heptanal (recombinant mutant L146T, pH and temperature not specified in the publication) [Synechococcus elongatus PCC 7942 = FACHB-805]; 0.34 mM for n-Heptanal (recombinant mutant W178R, pH and temperature not specified in the publication) [Synechococcus elongatus PCC 7942 = FACHB-805]; 0.35 mM for n-Heptanal (recombinant wild-type enzyme, pH and temperature not specified in the publication) [Synechocystis sp. PCC 6803]; 0.35 mM for n-Heptanal (recombinant mutant Q49H/N123H/F150Y, pH and temperature not specified in the publication) [Synechococcus elongatus PCC 7942 = FACHB-805]; 0.38 mM for n-Heptanal (recombinant mutant D49H/N123H, pH and temperature not specified in the publication) [Synechocystis sp. PCC 6803]
kcat: 0.0007 s-1 for n-hexadecanal (recombinant mutant R62A, pH and temperature not specified in the publication) [Synechococcus elongatus PCC 7942 = FACHB-805]; 0.0023 s-1 for n-hexadecanal (recombinant mutant N123H, pH and temperature not specified in the publication) [Synechocystis sp. PCC 6803]; 0.0025 s-1 for n-hexadecanal (recombinant mutant Y122F, pH and temperature not specified in the publication) [Synechococcus elongatus PCC 7942 = FACHB-805]; 0.0028 s-1 for n-hexadecanal (recombinant mutant T146L, pH and temperature not specified in the publication) [Synechocystis sp. PCC 6803]; 0.0037 s-1 for n-hexadecanal (recombinant mutant D49H, pH and temperature not specified in the publication) [Synechocystis sp. PCC 6803]; 0.0038 s-1 for n-hexadecanal (recombinant mutant Q110L, pH and temperature not specified in the publication) [Synechococcus elongatus PCC 7942 = FACHB-805]; 0.0052 s-1 for n-hexadecanal (recombinant mutant N149A, pH and temperature not specified in the publication) [Synechococcus elongatus PCC 7942 = FACHB-805]; 0.006 s-1 for n-hexadecanal (recombinant mutant D143A, pH and temperature not specified in the publication) [Synechococcus elongatus PCC 7942 = FACHB-805]; 0.0062 s-1 for n-hexadecanal (recombinant mutant Y39F, pH and temperature not specified in the publication) [Synechococcus elongatus PCC 7942 = FACHB-805]; 0.007 s-1 for n-hexadecanal (recombinant mutant Y150F, pH and temperature not specified in the publication) [Synechocystis sp. PCC 6803]; 0.0072 s-1 for n-hexadecanal (recombinant mutant N123H, pH and temperature not specified in the publication) [Synechococcus elongatus PCC 7942 = FACHB-805]; 0.0073 s-1 for n-hexadecanal (recombinant wild-type enzyme, pH and temperature not specified in the publication) [Synechocystis sp. PCC 6803]; 0.0075 s-1 for n-hexadecanal (recombinant wild-type enzyme, pH and temperature not specified in the publication) [Synechococcus elongatus PCC 7942 = FACHB-805]; 0.008 s-1 for n-Heptanal (recombinant wild-type enzyme, pH and temperature not specified in the publication) [Synechococcus elongatus PCC 7942 = FACHB-805]; 0.0098 s-1 for n-Heptanal (recombinant wild-type enzyme, pH and temperature not specified in the publication) [Synechocystis sp. PCC 6803]; 0.012 s-1 for n-hexadecanal (recombinant mutant Q49H/F150Y, pH and temperature not specified in the publication) [Synechococcus elongatus PCC 7942 = FACHB-805]; 0.0122 s-1 for n-hexadecanal (recombinant mutant D49H/N123H, pH and temperature not specified in the publication) [Synechocystis sp. PCC 6803]; 0.0125 s-1 for n-Heptanal (recombinant mutant F150Y, pH and temperature not specified in the publication) [Synechococcus elongatus PCC 7942 = FACHB-805]; 0.0125 s-1 for n-hexadecanal (recombinant mutant L148R, pH and temperature not specified in the publication) [Synechocystis sp. PCC 6803]; 0.0127 s-1 for n-hexadecanal (recombinant mutant F150Y, pH and temperature not specified in the publication) [Synechococcus elongatus PCC 7942 = FACHB-805]; 0.0138 s-1 for n-Heptanal (recombinant mutant D49H/N123H, pH and temperature not specified in the publication) [Synechocystis sp. PCC 6803]; 0.0145 s-1 for n-hexadecanal (recombinant mutant L146T, pH and temperature not specified in the publication) [Synechococcus elongatus PCC 7942 = FACHB-805]; 0.0145 s-1 for n-Heptanal (recombinant mutant Q49H/F150Y, pH and temperature not specified in the publication) [Synechococcus elongatus PCC 7942 = FACHB-805]; 0.0145 s-1 for n-hexadecanal (recombinant mutant Q49H/N123H/F150Y, pH and temperature not specified in the publication) [Synechococcus elongatus PCC 7942 = FACHB-805]; 0.0152 s-1 for n-Heptanal (recombinant mutant L148R, pH and temperature not specified in the publication) [Synechocystis sp. PCC 6803]; 0.0157 s-1 for n-Heptanal (recombinant mutant L146T, pH and temperature not specified in the publication) [Synechococcus elongatus PCC 7942 = FACHB-805]; 0.0173 s-1 for n-Heptanal (recombinant mutant Q49H/N123H/F150Y, pH and temperature not specified in the publication) [Synechococcus elongatus PCC 7942 = FACHB-805]
kcat: 0.0245 s-1 for n-hexadecanal (recombinant mutant W178R, pH and temperature not specified in the publication) [Synechococcus elongatus PCC 7942 = FACHB-805]; 0.0302 s-1 for n-Heptanal (recombinant mutant W178R, pH and temperature not specified in the publication) [Synechococcus elongatus PCC 7942 = FACHB-805]
kcat/KM: 0.0267 mM-1 s-1 for n-Heptanal (recombinant wild-type enzyme, pH and temperature not specified in the publication) [Synechococcus elongatus PCC 7942 = FACHB-805]; 0.0282 mM-1 s-1 for n-Heptanal (recombinant wild-type enzyme, pH and temperature not specified in the publication) [Synechocystis sp. PCC 6803]; 0.0363 mM-1 s-1 for n-Heptanal (recombinant mutant D49H/N123H, pH and temperature not specified in the publication) [Synechocystis sp. PCC 6803]; 0.044 mM-1 s-1 for n-Heptanal (recombinant mutant Q49H/F150Y, pH and temperature not specified in the publication) [Synechococcus elongatus PCC 7942 = FACHB-805]; 0.046 mM-1 s-1 for n-Heptanal (recombinant mutant L146T, pH and temperature not specified in the publication) [Synechococcus elongatus PCC 7942 = FACHB-805]; 0.0473 mM-1 s-1 for n-Heptanal (recombinant mutant L148R, pH and temperature not specified in the publication) [Synechocystis sp. PCC 6803]; 0.0495 mM-1 s-1 for n-Heptanal (recombinant mutant Q49H/N123H/F150Y, pH and temperature not specified in the publication) [Synechococcus elongatus PCC 7942 = FACHB-805]; 0.0625 mM-1 s-1 for n-Heptanal (recombinant mutant F150Y, pH and temperature not specified in the publication) [Synechococcus elongatus PCC 7942 = FACHB-805]; 0.0887 mM-1 s-1 for n-Heptanal (recombinant mutant W178R, pH and temperature not specified in the publication) [Synechococcus elongatus PCC 7942 = FACHB-805]
Function: comparison of the enzyme from Synechococcus elongates strain PCC 7942 and Synechocystis sp. PCC 6803, the first is more active than the latter against n-hexadecanal. Enzyme structure-function relationship analysis and comparisons, overview [Synechocystis sp. PCC 6803]; residues close to the di-iron center (Tyr39, Gln110, Tyr122), the protein surface (Trp178), and involved in the hydrogen-bonding network (Arg62, Asp143) and the oligopeptide whose conformation changed (Leu/Thr146, Leu148, Asn149 and Tyr/Phe150) in the absence of the diiron center are identified. Comparison of the enzyme from Synechococcus elongates strain PCC 7942 and Synechocystis sp. PCC 6803, the first is more active than the latter against n-hexadecanal. Enzyme structure-function relationship analysis and comparisons, overview [Synechococcus elongatus PCC 7942 = FACHB-805]
Variants: D143A (site-directed mutagenesis, altered activity compared to wild-type) [Synechococcus elongatus PCC 7942 = FACHB-805]; D49H (site-directed mutagenesis, altered activity compared to wild-type) [Synechocystis sp. PCC 6803, Synechococcus elongatus PCC 7942 = FACHB-805]; D49H/N123H (site-directed mutagenesis, altered activity compared to wild-type) [Synechocystis sp. PCC 6803]; F150Y (site-directed mutagenesis, altered activity compared to wild-type) [Synechococcus elongatus PCC 7942 = FACHB-805]; L146T (site-directed mutagenesis, altered activity compared to wild-type) [Synechococcus elongatus PCC 7942 = FACHB-805]; L148R (site-directed mutagenesis, altered activity compared to wild-type) [Synechocystis sp. PCC 6803]; cADO is engineered to improve specificity for short- to medium-chain aldehydes, site-directed mutagenesis of some residues in analogy to the more active enzyme from Prochlorococcus marinus strain MIT9313 [Synechocystis sp. PCC 6803, Synechococcus elongatus PCC 7942 = FACHB-805]; N123H (site-directed mutagenesis, altered activity compared to wild-type) [Synechocystis sp. PCC 6803, Synechococcus elongatus PCC 7942 = FACHB-805]; N149A (site-directed mutagenesis, altered activity compared to wild-type) [Synechococcus elongatus PCC 7942 = FACHB-805]; Q110L (site-directed mutagenesis, altered activity compared to wild-type) [Synechococcus elongatus PCC 7942 = FACHB-805]; Q49H/F150Y (site-directed mutagenesis, altered activity compared to wild-type) [Synechococcus elongatus PCC 7942 = FACHB-805]; Q49H/N123H/F150Y (site-directed mutagenesis, altered activity compared to wild-type) [Synechococcus elongatus PCC 7942 = FACHB-805]; R62A (site-directed mutagenesis, altered activity compared to wild-type) [Synechococcus elongatus PCC 7942 = FACHB-805]; T146L (site-directed mutagenesis, altered activity compared to wild-type) [Synechocystis sp. PCC 6803]; W178R (site-directed mutagenesis, altered activity compared to wild-type) [Synechococcus elongatus PCC 7942 = FACHB-805]; Y122F (site-directed mutagenesis, altered activity compared to wild-type) [Synechococcus elongatus PCC 7942 = FACHB-805]; Y150F (site-directed mutagenesis, altered activity compared to wild-type) [Synechocystis sp. PCC 6803]; Y39F (site-directed mutagenesis, altered activity compared to wild-type) [Synechococcus elongatus PCC 7942 = FACHB-805]
Subunits: enzyme structure comparisons, overview [Synechococcus elongatus PCC 7942 = FACHB-805]

Enzyme: EC 4.1.99.5: aldehyde oxygenase (deformylating).
Buer 2014, Protein: PMT_1231 (Q7V6D4) [Prochlorococcus marinus, Prochlorococcus marinus MIT 9313]
Buer 2014, Names used: aldehyde decarbonylase [Prochlorococcus marinus]; cADO [Prochlorococcus marinus]; cyanobacterial aldehyde deformylating oxygenase [Prochlorococcus marinus]; PMT_1231 [Prochlorococcus marinus]
Park 2016, Protein: A0A191T893 [Limnothrix redekei, Limnothrix redekei KNUA012]; A0A191T887 [Oscillatoria sp. KNUA011]
Park 2016, Names used: aldehyde deformylating oxygenase [Limnothrix redekei, Oscillatoria sp. KNUA011]; LiADO [Limnothrix redekei]; OsADO [Oscillatoria sp. KNUA011]
Waugh 2014, Protein: PMT_1231 (Q7V6D4) [Prochlorococcus marinus, Prochlorococcus marinus MIT9313]
Waugh 2014, Names used: cyanobacterial aldehyde deformylating oxygenase [Prochlorococcus marinus]; PMT_1231 [Prochlorococcus marinus]
Warui 2015, Protein: Npun_R1711 (B2J1M1) [Nostoc punctiforme, Nostoc punctiforme ATCC 29133 / PCC 73102]
Warui 2015, Names used: ADO [Nostoc punctiforme]; aldehyde-deformylating oxygenase [Nostoc punctiforme]
Bao 2016, Protein: Synpcc7942_1593 (Q54764) (i.e. Synechococcus elongates strain PCC 7942) [Synechococcus elongatus PCC 7942 = FACHB-805, Synechococcus elongatus PCC 7942 = FACHB-805 R2]
Bao 2016, Names used: ADO [Synechococcus elongatus PCC 7942 = FACHB-805]; aldehyde-deformylating oxygenase [Synechococcus elongatus PCC 7942 = FACHB-805]; cADO [Synechococcus elongatus PCC 7942 = FACHB-805]; cADO-1593 [Synechococcus elongatus PCC 7942 = FACHB-805]; cyanobacterial ADO [Synechococcus elongatus PCC 7942 = FACHB-805]; Synpcc7942_1593 [Synechococcus elongatus PCC 7942 = FACHB-805]
Zhang 2016, Protein: PMT_1231 (Q7V6D4) [Prochlorococcus marinus, Prochlorococcus marinus MIT 9313]
Zhang 2016, Names used: ADO [Prochlorococcus marinus]; aldehyde-deformylating oxygenase [Prochlorococcus marinus]; PMT1231 [Prochlorococcus marinus]
Wang 2017, Protein: Synpcc7942_1593 (Q54764) (i.e. Synechococcus elongates strain PCC 7942) [Synechococcus elongatus PCC 7942 = FACHB-805, Synechococcus elongatus PCC 7942 = FACHB-805 R2]; sll0208 (Q55688) [Synechocystis sp. PCC 6803]
Wang 2017, Names used: aldehyde decarbonylase (UniProt) [Synechococcus elongatus PCC 7942 = FACHB-805]; aldehyde-deformylating oxygenase [Synechocystis sp. PCC 6803, Synechococcus elongatus PCC 7942 = FACHB-805]; cADO [Synechocystis sp. PCC 6803, Synechococcus elongatus PCC 7942 = FACHB-805]; sll0208 [Synechocystis sp. PCC 6803]; Synpcc7942_1593 (locus name) [Synechococcus elongatus PCC 7942 = FACHB-805]